# EIF2AK2
Type: protein
Organism: Homo sapiens
Identifier: P19525
Protein name: Interferon-induced, double-stranded RNA-activated protein kinase

Targets:
- EIF2AK2 up-regulates Immune_response (phenotype) (indirect). PMID 27712625
- EIF2AK2 up-regulates the activity of AIM2 inflammasome (complex) by binding. PMID 22801494
- EIF2AK2 up-regulates the activity of NLRC4 inflammasome (complex) by binding. PMID 22801494
- EIF2AK2 up-regulates the activity of NLRP1 inflammasome (complex) by binding. PMID 22801494
- EIF2AK2 up-regulates the activity of NLRP3 inflammasome (complex) by binding. PMID 22801494
- EIF2AK2 up-regulates EIF2AK2 by phosphorylation at Thr90, Thr258, Ser83, Thr89, Thr88, Ser242, Thr255. PMID 11152499
- EIF2AK2 up-regulates the activity of EIF2AK2 by phosphorylation at Tyr101, Tyr293, Tyr162, Thr446, Thr451. PMID 16373505, PMID 11337501
- EIF2AK2 up-regulates the activity of MAP2K6 by phosphorylation. PMID 15229216
- EIF2AK2 up-regulates the quantity of MAPT by phosphorylation. PMID 32716602
- EIF2AK2 up-regulates the activity of PA2G4 by phosphorylation. PMID 16631606
- EIF2AK2 up-regulates PPP2R5A by phosphorylation at Ser28. PMID 18957415
- EIF2AK2 up-regulates the activity of PRKRA by phosphorylation. PMID 19580324
- EIF2AK2 up-regulates the activity of SPHK1 by phosphorylation at Ser225. PMID 32801355
- EIF2AK2 up-regulates the activity of STAT3 by phosphorylation at Tyr705, Ser727. PMID 25360179
- EIF2AK2 up-regulates TP53 by phosphorylation at Ser392. PMID 10348343
- EIF2AK2 down-regulates CDK1 by phosphorylation at Tyr4. PMID 20395957
- EIF2AK2 down-regulates EIF2S1 by phosphorylation at Ser52. PMID 16179259
- EIF2AK2 down-regulates the activity of EIF2S1 by phosphorylation. PMID 31226023
- EIF2AK2 down-regulates the activity of IRS1 by phosphorylation at Ser312. PMID 20685959
- EIF2AK2 destabilizes KDM4C by phosphorylation at Ser918. PMID 31888886
- EIF2AK2 down-regulates the activity of NCK1 by phosphorylation. PMID 18835251
- EIF2AK2 destabilizes NFKBIA by phosphorylation at Ser32. PMID 10723127